Regulon: MalR regulon
Species: Pseudoalteromonas atlantica T6c
Database: RegPrecise 3
Biological process: Maltose utilization; Maltodextrin utilization
Effector: Maltose
Regulator family: LacI
Regulator locus tag: Patl_2185
Regulog: MalR - Alteromonadales
Regulator type: Transcription factor
Regulation mode: repressor
Size: 14 genes in 7 operons
Method: comparative genomics reconstruction; positions are relative to the first gene's start codon

Regulated operons:
Operon glgP
  Site: GGTTGAATACGTATTCAACC at -166 (score 5.8)
  glgP (Patl_2197): Glycogen phosphorylase (EC 2.4.1.1)
Operon malQ-glgB-glgX
  Site: TAATGCAAACGTATTCAACT at -90 (score 5.7)
  malQ (Patl_1635): 4-alpha-glucanotransferase (amylomaltase) (EC 2.4.1.25)
  glgB (Patl_1636): 1,4-alpha-glucan (glycogen) branching enzyme, GH-13-type (EC 2.4.1.18)
  glgX (Patl_1637): Glycogen debranching enzyme (EC 3.2.1.-)
Operon malT-cgt
  Site: ATCTGAATACGTATGCAAGC at -213 (score 5.9)
  malT (Patl_2187): Predicted maltose transporter MalT
  cgt (Patl_2186): Cyclomaltodextrin glucanotransferase EC=2.4.1.19
Operon amyA-pulA2-aglA
  Site: TGATGAATACGTATGTAGGG at -95 (score 5.4)
  amyA (Patl_2340): Alpha-amylase (EC 3.2.1.1)
  pulA2 (Patl_2339): Putative pullulanase (Alpha-dextrin endo-1,6-alpha-glucosidase) EC=3.2.1.41
  aglA (Patl_2338): Alpha-glucosidase (EC 3.2.1.20)
Operon omp(Mal)2-pulA
  Site: TGTTGAATACGTATGCAGTG at -167 (score 6)
  omp(Mal)2 (Patl_1940): Predicted maltose-specific outer membrane transporter, TonB-dependent
  pulA (Patl_1941): Alpha-1,6-glucosidases, pullulanase-type
Operon amyA2
  Site: ATTTACATACGTATTCATTT at -131 (score 5.8)
  amyA2 (Patl_2859): Alpha-amylase precursor (EC 3.2.1.1)
Operon omp(Mal)-trpH
  Site: TACTGAATACGTATGCAAGA at -144 (score 6.2)
  omp(Mal) (Patl_1938): Predicted maltose-specific outer membrane transporter, TonB-dependent
  trpH (Patl_1939): Tryptophan halogenase
